# 2-Hydroxy-6-ketononatrienedioate
KEGG compound C12624
Also called: (2Z,4E,7E)-2-Hydroxy-6-oxonona-2,4,7-triene-1,9-dioate

## Properties
  Formula: C9H8O6
  Exact mass: 212.0321
  Mol weight: 212.16

## Reactions
  trans-2,3-Dihydroxycinnamate + Oxygen <=> 2-Hydroxy-6-ketononatrienedioate (R06788, EC 1.13.11.16)
  2-Hydroxy-6-ketononatrienedioate + H2O <=> 2-Hydroxy-2,4-pentadienoate + Fumarate (R06789, EC 3.7.1.14)

## Pathways
  Phenylalanine metabolism (map00360)
  Metabolic pathways (map01100)
  Microbial metabolism in diverse environments (map01120)
  Degradation of aromatic compounds (map01220)

## Modules
  Trans-cinnamate degradation, trans-cinnamate => acetyl-CoA (M00545)

## Cross-references
  PubChem: 583014
  NIKKAJI: J2.783.742E
